Reaction: S-adenosyl-L-methionine:phenylethanolamine N-methyltransferase
KEGG reaction R04033

[Equation]
S-Adenosyl-L-methionine + Phenylethanolamine <=> S-Adenosyl-L-homocysteine + N-Methylphenylethanolamine

[Compounds]
  S-Adenosyl-L-methionine (C00019, C15H22N6O5S)
  S-Adenosyl-L-homocysteine (C00021, C14H20N6O5S)
  Phenylethanolamine (C02735, C8H11NO)
  N-Methylphenylethanolamine (C03711, C9H13NO)

[Substrate-product pairs]
  S-Adenosyl-L-methionine / S-Adenosyl-L-homocysteine (RC00003)
  Phenylethanolamine / N-Methylphenylethanolamine (RC00060)

[Enzymes]
  phenylethanolamine N-methyltransferase (EC 2.1.1.28)

[Cross-references]
  RHEA: 12179
